# NSG1
Organism: Homo sapiens
Identifier: P42857
Protein name: Neuronal vesicle trafficking-associated protein 1

Regulation collected from pathway and interaction resources:
Signalling regulators without a cited paper, each activates NSG1: TP73 [Wang]

Intercellular roles and location: intracellular, transmembrane